RHEA:46112: 1,2-di-(9Z-octadecenoyl)-sn-glycero-3-phospho-N-methylethanolamine + S-adenosyl-L-methionine = 1,2-di-(9Z-octadecenoyl)-sn-glycero-3-phospho-N,N-dimethylethanolamine + S-adenosyl-L-homocysteine + H(+)

Left side:
- 1,2-di-(9Z-octadecenoyl)-sn-glycero-3-phospho-N-methylethanolamine [1,2-dioleoyl-sn-glycero-3-phospho-N-methylethanolamine zwitterion]: CHEBI:85679; formula C42H80NO8P, charge 0; SMILES CCCCCCCC/C=C\CCCCCCCC(=O)OC[C@H](COP(=O)([O-])OCC[NH2+]C)OC(=O)CCCCCCC/C=C\CCCCCCCC
- S-adenosyl-L-methionine [S-adenosyl-L-methionine zwitterion]: CHEBI:59789; formula C15H23N6O5S, charge 1; SMILES C[S+](CC[C@H]([NH3+])C(=O)[O-])C[C@H]1O[C@@H](n2cnc3c(N)ncnc32)[C@H](O)[C@@H]1O
Right side:
- 1,2-di-(9Z-octadecenoyl)-sn-glycero-3-phospho-N,N-dimethylethanolamine [1,2-dioleoyl-sn-glycero-3-phospho-N,N-dimethylethanolamine zwitterion]: CHEBI:85680; formula C43H82NO8P, charge 0; SMILES CCCCCCCC/C=C\CCCCCCCC(=O)OC[C@H](COP(=O)([O-])OCC[NH+](C)C)OC(=O)CCCCCCC/C=C\CCCCCCCC
- S-adenosyl-L-homocysteine [S-adenosyl-L-homocysteine zwitterion]: CHEBI:57856; formula C14H20N6O5S, charge 0; SMILES Nc1ncnc2c1ncn2[C@@H]1O[C@H](CSCC[C@H]([NH3+])C(=O)[O-])[C@@H](O)[C@H]1O
- H(+) [hydron]: CHEBI:15378; formula H, charge 1; SMILES [H+]
Reaction SMILES (left to right): CCCCCCCC/C=C\CCCCCCCC(=O)OC[C@H](COP(=O)([O-])OCC[NH2+]C)OC(=O)CCCCCCC/C=C\CCCCCCCC.C[S+](CC[C@H]([NH3+])C(=O)[O-])C[C@H]1O[C@@H](N2C=NC3=C2N=CN=C3N)[C@H](O)[C@@H]1O>>CCCCCCCC/C=C\CCCCCCCC(=O)OC[C@H](COP(=O)([O-])OCC[NH+](C)C)OC(=O)CCCCCCC/C=C\CCCCCCCC.NC1=NC=NC2=C1N=CN2[C@@H]1O[C@H](CSCC[C@H]([NH3+])C(=O)[O-])[C@@H](O)[C@H]1O.[H+]
Status: approved, chemically balanced.
Gene Ontology function: GO:0000773 phosphatidyl-N-methylethanolamine N-methyltransferase activity
Specific form of: a 1,2-diacyl-sn-glycero-3-phospho-N-methylethanolamine + S-adenosyl-L-methionine = a 1,2-diacyl-sn-glycero-3-phospho-N,N-dimethylethanolamine + S-adenosyl-L-homocysteine + H(+) (RHEA:32735)

Enzymes curated in Swiss-Prot (4 proteins, 4 organisms):
- Bos taurus (Bovine): PEMT, Phosphatidylethanolamine N-methyltransferase (Q7YRH6; physiological direction left-to-right; by similarity)
- Homo sapiens (Human): PEMT, Phosphatidylethanolamine N-methyltransferase (Q9UBM1; physiological direction left-to-right; by similarity)
- Mus musculus (Mouse): Pemt, Phosphatidylethanolamine N-methyltransferase (Q61907; physiological direction left-to-right; by similarity)
- Rattus norvegicus (Rat): Pemt, Phosphatidylethanolamine N-methyltransferase (Q08388; physiological direction left-to-right; curator inference; PMID:3182818)

Literature: PMID:3182818, PMID:15927961, PMID:12431977
